References for The Fibroblast Growth Factor 2 (FGF2) Family (TC 1.A.108)
============================================================

Graves, T.D., H.D. Snell, K. Khodakhah, R.C. Griggs, and J.C. Jen. (2024). The episodic ataxias. Handb Clin Neurol 203: 123-133.
Hannan, S.B., N.M. Dräger, T.M. Rasse, A. Voigt, and T.R. Jahn. (2016). Cellular and molecular modifier pathways in tauopathies: the big picture from screening invertebrate models. J Neurochem 137: 12-25.
Hu, M.C., M. Shi, and O.W. Moe. (2018). Role of αKlotho and FGF23 in regulation of type II Na-dependent phosphate co-transporters. Pflugers Arch. [Epub: Ahead of Print]
La Venuta, G., M. Zeitler, J.P. Steringer, H.M. Müller, and W. Nickel. (2015). The Startling Properties of Fibroblast Growth Factor 2: How to Exit Mammalian Cells without a Signal Peptide at Hand. J. Biol. Chem. 290: 27015-27020.
La Venuta, G., S. Wegehingel, P. Sehr, H.M. Müller, E. Dimou, J.P. Steringer, M. Grotwinkel, N. Hentze, M.P. Mayer, D.W. Will, U. Uhrig, J.D. Lewis, and W. Nickel. (2016). Small Molecule Inhibitors Targeting Tec Kinase Block Unconventional Secretion of Fibroblast Growth Factor 2. J. Biol. Chem. 291: 17787-17803.
Müller, H.M., J.P. Steringer, S. Wegehingel, S. Bleicken, M. Münster, E. Dimou, S. Unger, G. Weidmann, H. Andreas, A.J. García-Sáez, K. Wild, I. Sinning, and W. Nickel. (2015). Formation of disulfide bridges drives oligomerization, membrane pore formation, and translocation of fibroblast growth factor 2 to cell surfaces. J. Biol. Chem. 290: 8925-8937.
Nickel, W. (2010). Pathways of unconventional protein secretion. Curr Opin Biotechnol 21: 621-626.
Nickel, W. and M. Seedorf. (2008). Unconventional mechanisms of protein transport to the cell surface of eukaryotic cells. Annu. Rev. Cell Dev. Biol. 24: 287-308.
Pompa, A., F. De Marchis, M.T. Pallotta, Y. Benitez-Alfonso, A. Jones, K. Schipper, K. Moreau, V. Žárský, G.P. Di Sansebastiano, and M. Bellucci. (2017). Unconventional Transport Routes of Soluble and Membrane Proteins and Their Role in Developmental Biology. Int J Mol Sci 18:.
Smith, E.R., S.G. Holt, and T.D. Hewitson. (2017). FGF23 activates injury-primed renal fibroblasts via FGFR4-dependent signalling and enhancement of TGF-β autoinduction. Int J Biochem. Cell Biol. 92: 63-78.
Steringer, J.P., S. Bleicken, H. Andreas, S. Zacherl, M. Laussmann, K. Temmerman, F.X. Contreras, T.A. Bharat, J. Lechner, H.M. Müller, J.A. Briggs, A.J. García-Sáez, and W. Nickel. (2012). Phosphatidylinositol 4,5-bisphosphate (PI(4,5)P2)-dependent oligomerization of fibroblast growth factor 2 (FGF2) triggers the formation of a lipidic membrane pore implicated in unconventional secretion. J. Biol. Chem. 287: 27659-27669.
Zacherl, S., G. La Venuta, H.M. Müller, S. Wegehingel, E. Dimou, P. Sehr, J.D. Lewis, H. Erfle, R. Pepperkok, and W. Nickel. (2015). A direct role for ATP1A1 in unconventional secretion of fibroblast growth factor 2. J. Biol. Chem. 290: 3654-3665.